Pathway figure: Prediction of trehalose-metabolic pathway and comparative analysis of KEGG, MetaCyc, and RAST databases based on complete genome of Variovorax sp. PAMC28711
Paper: Prediction of trehalose-metabolic pathway and comparative analysis of KEGG, MetaCyc, and RAST databases based on complete genome of Variovorax sp. PAMC28711. Prasansah Shrestha, et al. BMC Genom Data. 2022;23:4. PMC8734048, F2

Caption: Trehalose metabolic pathway obtained from MetaCyc. A Trehalose biosynthesis pathway in Variovorax sp. PAMC28711. B Trehalose degradation pathway in Variovorax sp. PAMC28711. Note: “X” represents that the absence of the respective enzyme. Note: dashed line (without arrowheads) between two compound names implies that the two names are just different instantiations of the same compound. i.e., one is a specific name and the other is a general name, or they may both represent the same compound in different stages of a polymerization-type pathway. If the enzyme is shown in bold, there is experimental evidence for this enzymatic activity
